Organism: Homo sapiens

Ligands in cell-cell communication lists:
TIMP3 (Metalloproteinase inhibitor 3): listed by NicheNet v2

Receptor: ADAMTS4
Protein name: A disintegrin and metalloproteinase with thrombospondin motifs 4